L-isoleucine biosynthesis in Psychrobacter sp. (strain PRwf-1)

Class: Amino-acid biosynthesis

Sub-pathway: L-isoleucine from 2-oxobutanoate
Step 2 of 4: Ketol-acid reductoisomerase (NADP(+)), gene ilvC (PsycPRwf_0611), UniProt A5WD25, EC 1.1.1.86
  (2R)-2,3-dihydroxy-3-methylbutanoate + NADP(+) = (2S)-2-acetolactate + NADPH + H(+) [RHEA:22068]
  (2R,3R)-2,3-dihydroxy-3-methylpentanoate + NADP(+) = (S)-2-ethyl-2-hydroxy-3-oxobutanoate + NADPH + H(+) [RHEA:13493]
  Cofactors: Mg(2+)
  Function: Involved in the biosynthesis of branched-chain amino acids (BCAA). Catalyzes an alkyl-migration followed by a ketol-acid reduction of (S)-2-acetolactate (S2AL) to yield (R)-2,3-dihydroxy-isovalerate. In the isomerase reaction, S2AL is rearranged via a Mg-dependent methyl migration to produce 3-hydroxy-3-methyl-2-ketobutyrate (HMKB). In the reductase reaction, this 2-ketoacid undergoes a metal-dependent reduction by NADPH to yield (R)-2,3-dihydroxy-isovalerate.
  Evidence for the pathway: by sequence model
